GDP-alpha-D-rhamnose + N-acetyl-alpha-D-galactosaminyl-di-trans,octa-cis-undecaprenyl diphosphate = alpha-D-rhamnosyl-(1->3)-N-acetyl-alpha-D-galactosaminyl-1-diphospho-di-trans,octa-cis-undecaprenol + GDP + H(+)
Rhea reaction RHEA:66496

Participants:
- GDP-alpha-D-rhamnose [GDP-6-deoxy-α-D-mannose(2−)]: CHEBI:58224; formula C16H23N5O15P2, charge -2; SMILES C[C@H]1O[C@H](OP(=O)([O-])OP(=O)([O-])OC[C@H]2O[C@@H](n3cnc4c(=O)[nH]c(N)nc43)[C@H](O)[C@@H]2O)[C@@H](O)[C@@H](O)[C@@H]1O
- N-acetyl-alpha-D-galactosaminyl-di-trans,octa-cis-undecaprenyl diphosphate [N-acetyl-α-D-galactosaminyl-1-diphospho-ditrans,polycis-undecaprenol(2−)]: CHEBI:74214; formula C63H103NO12P2, charge -2; SMILES CC(=O)N[C@H]1[C@@H](OP(=O)([O-])OP(=O)([O-])OC/C=C(/C)CC/C=C(/C)CC/C=C(/C)CC/C=C(/C)CC/C=C(/C)CC/C=C(/C)CC/C=C(/C)CC/C=C(/C)CC/C=C(\C)CC/C=C(\C)CCC=C(C)C)O[C@H](CO)[C@H](O)[C@@H]1O
- alpha-D-rhamnosyl-(1->3)-N-acetyl-alpha-D-galactosaminyl-1-diphospho-di-trans,octa-cis-undecaprenol [α-D-rhamnosyl-(1→3)-N-acetyl-α-D-galactosaminyl-1-diphospho-ditrans,octacis-undecaprenol(2−)]: CHEBI:167142; formula C69H113NO16P2, charge -2; SMILES CC(=O)N[C@H]1[C@@H](OP(=O)([O-])OP(=O)([O-])OC/C=C(/C)CC/C=C(/C)CC/C=C(/C)CC/C=C(/C)CC/C=C(/C)CC/C=C(/C)CC/C=C(/C)CC/C=C(/C)CC/C=C(\C)CC/C=C(\C)CCC=C(C)C)O[C@H](CO)[C@H](O)[C@@H]1O[C@H]1O[C@H](C)[C@@H](O)[C@H](O)[C@@H]1O
- GDP [GDP(3−)]: CHEBI:58189; formula C10H12N5O11P2, charge -3; SMILES Nc1nc2c(ncn2[C@@H]2O[C@H](COP(=O)([O-])OP(=O)([O-])[O-])[C@@H](O)[C@H]2O)c(=O)[nH]1
- H(+) [hydron]: CHEBI:15378; formula H, charge 1; SMILES [H+]
Reaction SMILES (left to right): C[C@H]1O[C@H](OP(=O)([O-])OP(=O)([O-])OC[C@H]2O[C@@H](N3C=NC4=C3N=C(N)NC4=O)[C@H](O)[C@@H]2O)[C@@H](O)[C@@H](O)[C@@H]1O.CC(=O)N[C@H]1[C@@H](OP(=O)([O-])OP(=O)([O-])OC/C=C(/C)CC/C=C(/C)CC/C=C(/C)CC/C=C(/C)CC/C=C(/C)CC/C=C(/C)CC/C=C(/C)CC/C=C(/C)CC/C=C(\C)CC/C=C(\C)CCC=C(C)C)O[C@H](CO)[C@H](O)[C@@H]1O>>CC(=O)N[C@H]1[C@@H](OP(=O)([O-])OP(=O)([O-])OC/C=C(/C)CC/C=C(/C)CC/C=C(/C)CC/C=C(/C)CC/C=C(/C)CC/C=C(/C)CC/C=C(/C)CC/C=C(/C)CC/C=C(\C)CC/C=C(\C)CCC=C(C)C)O[C@H](CO)[C@H](O)[C@@H]1O[C@H]1O[C@H](C)[C@@H](O)[C@H](O)[C@@H]1O.NC1=NC2=C(N=CN2[C@@H]2O[C@H](COP(=O)([O-])OP(=O)([O-])[O-])[C@@H](O)[C@H]2O)C(=O)N1.[H+]
Status: approved, chemically balanced.

Enzymes curated in Swiss-Prot (1 proteins, 1 organisms):
- Pseudomonas aeruginosa (strain ATCC 15692 / DSM 22644 / CIP 104116 / JCM 14847 / LMG 12228 / 1C / PRS 101 / PAO1): wbpZ, D-rhamnosyltransferase WbpZ (Q9HTC0; experimental; PMID:25845842)

Literature: PMID:25845842
